Reaction: dihydrobiochanin-A (MNXM1371640) + NADP(+) (MNXM5) = biochanin A (MNXM1728) + 2 H(+) (MNXM1) + NADPH (MNXM738702)
Mass and charge balanced.

The same reaction in each source database:
- MetaCyc: NADP+ + dihydrobiochanin-A = NADPH + biochanin-A + 2 H+

Names: biochanin-A reductase
EC numbers: 1.3.1.46 (biochanin-A reductase)
Source identifiers: MetaCyc BIOCHANIN-A-REDUCTASE-RXN
MetaNetX MNXR197858
